beta-amyrin 11-oxidase
KEGG ortholog K17875
Symbol: CYP88D6
EC: 1.14.14.152

Reactions catalysed
beta-Amyrin + [Reduced NADPH---hemoprotein reductase] + Oxygen <=> 11alpha-Hydroxy-beta-amyrin + H2O + [Oxidized NADPH---hemoprotein reductase] (R09815)
11alpha-Hydroxy-beta-amyrin + [Reduced NADPH---hemoprotein reductase] + Oxygen <=> 11-Oxo-beta-amyrin + 2 H2O + [Oxidized NADPH---hemoprotein reductase] (R09816)
beta-Amyrin + 2 [Reduced NADPH---hemoprotein reductase] + 2 Oxygen <=> 11-Oxo-beta-amyrin + 3 H2O + 2 [Oxidized NADPH---hemoprotein reductase] (R09817)

Functional classification
KEGG Orthology (KO) > Brite Hierarchies > Protein families: metabolism > Cytochrome P450
Enzymes > 1. Oxidoreductases > 1.14  Acting on paired donors, with incorporation or reduction of molecular oxygen > 1.14.14  With reduced flavin or flavoprotein as one donor, and incorporation of one atom of oxygen into the other donor > 1.14.14.152  beta-amyrin 11-oxidase
Cytochrome P450 > Cytochrome P450, plant type > CYP88 family

References
Seki H et al. Licorice beta-amyrin 11-oxidase, a cytochrome P450 with a key role in the biosynthesis of the triterpene sweetener glycyrrhizin. Proc Natl Acad Sci U S A 105:14204-9 (2008) doi:10.1073/pnas.0803876105
